Pathway: L-methionine biosynthesis via de novo pathway
Organism: Methanococcoides burtonii (strain DSM 6242 / NBRC 107633 / OCM 468 / ACE-M)

Class: Amino-acid biosynthesis

Sub-pathway: O-acetyl-L-homoserine from L-homoserine
Step 1 of 1: Homoserine O-acetyltransferase, gene metXA (Mbur_0798), UniProt Q12XS2, EC 2.3.1.31
  L-homoserine + acetyl-CoA = O-acetyl-L-homoserine + CoA [RHEA:13701] PMID:28581482
  Location: Cytoplasm
  Evidence for the pathway: by sequence model
